Heme exporter protein B (ccmB, PA1476); also called Cytochrome c-type biogenesis protein CcmB

Organism: Pseudomonas aeruginosa PAO1
Location: Cell inner membrane; Multi-pass membrane protein
General function: Involved in heme transporter activity
Specific function: Required for the export of heme to the periplasm for the biogenesis of c-type cytochromes

Metabolites:
Adenosine triphosphate; ADP; Heme; Hydrogen ion; Phosphate; Water

Gene Ontology:
Component: cell part; membrane
Function: cofactor transporter activity; heme transporter activity; transporter activity
Process: cellular component assembly; cellular component organization; cellular component organization or biogenesis; cellular protein complex assembly; cofactor transport; cytochrome complex assembly; establishment of localization; heme transport; macromolecular complex assembly; protein complex assembly; transport